Organism: Pseudomonas aeruginosa PAO1
Location: Cytoplasmic Membrane
General function: protein secretion by the type III secretion system, secretion, protein secretion, protein transport

Protein: translocation protein in type III secretion (pscR, PA1693)